rbc (TOP) (SBML model, repository matthiaskoenig/sbmlutils)

E.coli core DFBA model
Model version: 1
TOP model
Main comp DFBA model by combining fba, update and bounds model with additional kinetics in the top model.
Description
This is a metabolism model of Homo sapiens in SBML format.
The content of this model has been carefully created in a manual research effort. This file has been exported from the software COBRApy and further processed with the JSBML-based ModelPolisher application.
Copyright © 2016 The Regents of the University of California.
Redistribution and use of any part of this model from BiGG Models knowledge-base, with or without modification, are permitted provided that the following conditions are met:
Redistributions of this SBML file must retain the above copyright notice, this list of conditions and the following disclaimer.
Redistributions in a different form must reproduce the above copyright notice, this list of conditions and the following disclaimer in the documentation and/or other materials provided with the distribution.
For specific licensing terms about this particular model and regulations of commercial use, see this model in BiGG Models knowledge-base.
References When using content from BiGG Models knowledge-base in your research works, please cite
King ZA, Lu JS, Dräger A, Miller PC, Federowicz S, Lerman JA, Ebrahim A, Palsson BO, and Lewis NE. (2015). BiGG Models: A platform for integrating, standardizing, and sharing genome-scale models. Nucl Acids Res. doi:10.1093/nar/gkv1049

Compartments: blood (size 1)

Species
- Inosine: symbol ins_e; initial 1
- L-Glutamine: symbol gln__L_e; initial 1
- Lnlc c: symbol lnlc_e; initial 1
- Thiamin: symbol thm_e; initial 1
- Nicotinamide: symbol ncam_e; initial 1
- Nicotinate: symbol nac_e; initial 1
- Urea: symbol urea_e; initial 1
- Bicarbonate: symbol hco3_e; initial 1
- Fumarate: symbol fum_e; initial 1
- Pyridoxine: symbol pydxn_e; initial 1
- 4pyrdx c: symbol M_4pyrdx_e; initial 1
- Normete  L c: symbol normete__L_e; initial 1
- Bilglcur c: symbol bilglcur_e; initial 1
- Glycerol: symbol glyc_e; initial 1
- H2O: symbol h2o_e; initial 1
- H+: symbol h_e; initial 1
- L-Lactate: symbol lac__L_e; initial 1
- Spermine C10H30N4: symbol sprm_e; initial 1
- 3moxtyr c: symbol M_3moxtyr_e; initial 1
- Nrpphr c: symbol nrpphr_e; initial 1
- N-Acetylneuraminate: symbol acnam_e; initial 1
- Thiamin monophosphate: symbol thmmp_e; initial 1
- CO2: symbol co2_e; initial 1
- D-Lactate: symbol lac__D_e; initial 1
- L-Malate: symbol mal__L_e; initial 1
- Octadecenoate (n-C18:1): symbol ocdcea_e; initial 1
- Potassium: symbol k_e; initial 1
- Sodium: symbol na1_e; initial 1
- Dhdascb c: symbol dhdascb_e; initial 1
- Chloride: symbol cl_e; initial 1
- L-Arginine: symbol arg__L_e; initial 1
- Ammonium: symbol nh4_e; initial 1
- Adrnl c: symbol adrnl_e; initial 1
- L-Alanine: symbol ala__L_e; initial 1
- Putrescine: symbol ptrc_e; initial 1
- D-Galactose: symbol gal_e; initial 1
- L-Ascorbate: symbol ascb__L_e; initial 1
- Hydrogen peroxide: symbol h2o2_e; initial 1
- Mepi c: symbol mepi_e; initial 1
- Acetaldehyde: symbol acald_e; initial 1
- LeuktrB4 c: symbol leuktrB4_e; initial 1
- Adenosine: symbol adn_e; initial 1
- Phosphate: symbol pi_e; initial 1
- Orotate: symbol orot_e; initial 1
- 5-Amino-4-oxopentanoate: symbol M_5aop_e; initial 1
- L-Phenylalanine: symbol phe__L_e; initial 1
- Ethanolamine: symbol etha_e; initial 1
- Carbon monoxide: symbol co_e; initial 1
- Dopamine: symbol dopa_e; initial 1
- D-Mannose: symbol man_e; initial 1
- D-Glucosamine: symbol gam_e; initial 1
- Pyridoxal: symbol pydx_e; initial 1
- Acetate: symbol ac_e; initial 1
- Hypoxanthine: symbol hxan_e; initial 1
- D-Glucose: symbol glc__D_e; initial 1
- Uridine: symbol uri_e; initial 1
- Adenine: symbol ade_e; initial 1
- CAMP: symbol camp_e; initial 1
- L-Homocysteine: symbol hcys__L_e; initial 1
- O2: symbol o2_e; initial 1
- Hexadecanoate (n-C16:0): symbol hdca_e; initial 1
- Pyridoxamine: symbol pydam_e; initial 1
- 3',5'-Cyclic GMP: symbol M_35cgmp_e; initial 1
- L-Methionine: symbol met__L_e; initial 1
- Glycine: symbol gly_e; initial 1
- L-Cysteine: symbol cys__L_e; initial 1
- Choline: symbol chol_e; initial 1
- Calcium: symbol ca2_e; initial 1
- 5 L Glutamyl L alanine C8H13N2O5: symbol gluala_e; initial 1
- Riboflavin: symbol ribflv_e; initial 1
- D-Fructose: symbol fru_e; initial 1
- Spermidine: symbol spmd_e; initial 1
- Fe2+: symbol fe2_e; initial 1
- LeuktrA4 c: symbol leuktrA4_e; initial 1
- Pyruvate: symbol pyr_e; initial 1
- Oxidized glutathione: symbol gthox_e; initial 1
- dummy_S: initial 0

Reactions
1. dummy_EX_ins_e: (nothing) => dummy_S
2. dummy_EX_gln__L_e: (nothing) => dummy_S
3. dummy_EX_lnlc_e: (nothing) => dummy_S
4. dummy_EX_thm_e: (nothing) => dummy_S
5. dummy_EX_ncam_e: (nothing) => dummy_S
6. dummy_EX_nac_e: (nothing) => dummy_S
7. dummy_EX_urea_e: (nothing) => dummy_S
8. dummy_EX_hco3_e: (nothing) => dummy_S
9. dummy_EX_fum_e: (nothing) => dummy_S
10. dummy_EX_pydxn_e: (nothing) => dummy_S
11. dummy_EX_M_4pyrdx_e: (nothing) => dummy_S
12. dummy_EX_normete__L_e: (nothing) => dummy_S
13. dummy_EX_bilglcur_e: (nothing) => dummy_S
14. dummy_EX_glyc_e: (nothing) => dummy_S
15. dummy_EX_h2o_e: (nothing) => dummy_S
16. dummy_EX_h_e: (nothing) => dummy_S
17. dummy_EX_lac__L_e: (nothing) => dummy_S
18. dummy_EX_sprm_e: (nothing) => dummy_S
19. dummy_EX_M_3moxtyr_e: (nothing) => dummy_S
20. dummy_EX_nrpphr_e: (nothing) => dummy_S
21. dummy_EX_acnam_e: (nothing) => dummy_S
22. dummy_EX_thmmp_e: (nothing) => dummy_S
23. dummy_EX_co2_e: (nothing) => dummy_S
24. dummy_EX_lac__D_e: (nothing) => dummy_S
25. dummy_EX_mal__L_e: (nothing) => dummy_S
26. dummy_EX_ocdcea_e: (nothing) => dummy_S
27. dummy_EX_k_e: (nothing) => dummy_S
28. dummy_EX_na1_e: (nothing) => dummy_S
29. dummy_EX_dhdascb_e: (nothing) => dummy_S
30. dummy_EX_cl_e: (nothing) => dummy_S
31. dummy_EX_arg__L_e: (nothing) => dummy_S
32. dummy_EX_nh4_e: (nothing) => dummy_S
33. dummy_EX_adrnl_e: (nothing) => dummy_S
34. dummy_EX_ala__L_e: (nothing) => dummy_S
35. dummy_EX_ptrc_e: (nothing) => dummy_S
36. dummy_EX_gal_e: (nothing) => dummy_S
37. dummy_EX_ascb__L_e: (nothing) => dummy_S
38. dummy_EX_h2o2_e: (nothing) => dummy_S
39. dummy_EX_mepi_e: (nothing) => dummy_S
40. dummy_EX_acald_e: (nothing) => dummy_S
41. dummy_EX_leuktrB4_e: (nothing) => dummy_S
42. dummy_EX_adn_e: (nothing) => dummy_S
43. dummy_EX_pi_e: (nothing) => dummy_S
44. dummy_EX_orot_e: (nothing) => dummy_S
45. dummy_EX_M_5aop_e: (nothing) => dummy_S
46. dummy_EX_phe__L_e: (nothing) => dummy_S
47. dummy_EX_etha_e: (nothing) => dummy_S
48. dummy_EX_co_e: (nothing) => dummy_S
49. dummy_EX_dopa_e: (nothing) => dummy_S
50. dummy_EX_man_e: (nothing) => dummy_S
51. dummy_EX_gam_e: (nothing) => dummy_S
52. dummy_EX_pydx_e: (nothing) => dummy_S
53. dummy_EX_ac_e: (nothing) => dummy_S
54. dummy_EX_hxan_e: (nothing) => dummy_S
55. dummy_EX_glc__D_e: (nothing) => dummy_S
56. dummy_EX_uri_e: (nothing) => dummy_S
57. dummy_EX_ade_e: (nothing) => dummy_S
58. dummy_EX_camp_e: (nothing) => dummy_S
59. dummy_EX_hcys__L_e: (nothing) => dummy_S
60. dummy_EX_o2_e: (nothing) => dummy_S
61. dummy_EX_hdca_e: (nothing) => dummy_S
62. dummy_EX_pydam_e: (nothing) => dummy_S
63. dummy_EX_M_35cgmp_e: (nothing) => dummy_S
64. dummy_EX_met__L_e: (nothing) => dummy_S
65. dummy_EX_gly_e: (nothing) => dummy_S
66. dummy_EX_cys__L_e: (nothing) => dummy_S
67. dummy_EX_chol_e: (nothing) => dummy_S
68. dummy_EX_ca2_e: (nothing) => dummy_S
69. dummy_EX_gluala_e: (nothing) => dummy_S
70. dummy_EX_ribflv_e: (nothing) => dummy_S
71. dummy_EX_fru_e: (nothing) => dummy_S
72. dummy_EX_spmd_e: (nothing) => dummy_S
73. dummy_EX_fe2_e: (nothing) => dummy_S
74. dummy_EX_leuktrA4_e: (nothing) => dummy_S
75. dummy_EX_pyr_e: (nothing) => dummy_S
76. dummy_EX_gthox_e: (nothing) => dummy_S

Rules and equations
- EX_ins_e = dummy_EX_ins_e
- EX_gln__L_e = dummy_EX_gln__L_e
- EX_lnlc_e = dummy_EX_lnlc_e
- EX_thm_e = dummy_EX_thm_e
- EX_ncam_e = dummy_EX_ncam_e
- EX_nac_e = dummy_EX_nac_e
- EX_urea_e = dummy_EX_urea_e
- EX_hco3_e = dummy_EX_hco3_e
- EX_fum_e = dummy_EX_fum_e
- EX_pydxn_e = dummy_EX_pydxn_e
- EX_M_4pyrdx_e = dummy_EX_M_4pyrdx_e
- EX_normete__L_e = dummy_EX_normete__L_e
- EX_bilglcur_e = dummy_EX_bilglcur_e
- EX_glyc_e = dummy_EX_glyc_e
- EX_h2o_e = dummy_EX_h2o_e
- EX_h_e = dummy_EX_h_e
- EX_lac__L_e = dummy_EX_lac__L_e
- EX_sprm_e = dummy_EX_sprm_e
- EX_M_3moxtyr_e = dummy_EX_M_3moxtyr_e
- EX_nrpphr_e = dummy_EX_nrpphr_e
- EX_acnam_e = dummy_EX_acnam_e
- EX_thmmp_e = dummy_EX_thmmp_e
- EX_co2_e = dummy_EX_co2_e
- EX_lac__D_e = dummy_EX_lac__D_e
- EX_mal__L_e = dummy_EX_mal__L_e
- EX_ocdcea_e = dummy_EX_ocdcea_e
- EX_k_e = dummy_EX_k_e
- EX_na1_e = dummy_EX_na1_e
- EX_dhdascb_e = dummy_EX_dhdascb_e
- EX_cl_e = dummy_EX_cl_e
- EX_arg__L_e = dummy_EX_arg__L_e
- EX_nh4_e = dummy_EX_nh4_e
- EX_adrnl_e = dummy_EX_adrnl_e
- EX_ala__L_e = dummy_EX_ala__L_e
- EX_ptrc_e = dummy_EX_ptrc_e
- EX_gal_e = dummy_EX_gal_e
- EX_ascb__L_e = dummy_EX_ascb__L_e
- EX_h2o2_e = dummy_EX_h2o2_e
- EX_mepi_e = dummy_EX_mepi_e
- EX_acald_e = dummy_EX_acald_e
- EX_leuktrB4_e = dummy_EX_leuktrB4_e
- EX_adn_e = dummy_EX_adn_e
- EX_pi_e = dummy_EX_pi_e
- EX_orot_e = dummy_EX_orot_e
- EX_M_5aop_e = dummy_EX_M_5aop_e
- EX_phe__L_e = dummy_EX_phe__L_e
- EX_etha_e = dummy_EX_etha_e
- EX_co_e = dummy_EX_co_e
- EX_dopa_e = dummy_EX_dopa_e
- EX_man_e = dummy_EX_man_e
- EX_gam_e = dummy_EX_gam_e
- EX_pydx_e = dummy_EX_pydx_e
- EX_ac_e = dummy_EX_ac_e
- EX_hxan_e = dummy_EX_hxan_e
- EX_glc__D_e = dummy_EX_glc__D_e
- EX_uri_e = dummy_EX_uri_e
- EX_ade_e = dummy_EX_ade_e
- EX_camp_e = dummy_EX_camp_e
- EX_hcys__L_e = dummy_EX_hcys__L_e
- EX_o2_e = dummy_EX_o2_e
- EX_hdca_e = dummy_EX_hdca_e
- EX_pydam_e = dummy_EX_pydam_e
- EX_M_35cgmp_e = dummy_EX_M_35cgmp_e
- EX_met__L_e = dummy_EX_met__L_e
- EX_gly_e = dummy_EX_gly_e
- EX_cys__L_e = dummy_EX_cys__L_e
- EX_chol_e = dummy_EX_chol_e
- EX_ca2_e = dummy_EX_ca2_e
- EX_gluala_e = dummy_EX_gluala_e
- EX_ribflv_e = dummy_EX_ribflv_e
- EX_fru_e = dummy_EX_fru_e
- EX_spmd_e = dummy_EX_spmd_e
- EX_fe2_e = dummy_EX_fe2_e
- EX_leuktrA4_e = dummy_EX_leuktrA4_e
- EX_pyr_e = dummy_EX_pyr_e
- EX_gthox_e = dummy_EX_gthox_e

Parameters
dt = 0.1 3600*second; lb_EX_ins_e = 0 10^-3 mole 3600*second^-1; ub_EX_ins_e = 0.024 10^-3 mole 3600*second^-1; lb_EX_gln__L_e = -10 10^-3 mole 3600*second^-1; ub_EX_gln__L_e = 10 10^-3 mole 3600*second^-1; lb_EX_lnlc_e = -0.006 10^-3 mole 3600*second^-1; ub_EX_lnlc_e = 0 10^-3 mole 3600*second^-1; lb_EX_thm_e = -6e-05 10^-3 mole 3600*second^-1; ub_EX_thm_e = 0 10^-3 mole 3600*second^-1; lb_EX_ncam_e = 0 10^-3 mole 3600*second^-1; ub_EX_ncam_e = 0.001 10^-3 mole 3600*second^-1; lb_EX_nac_e = -0.001 10^-3 mole 3600*second^-1
ub_EX_nac_e = 0 10^-3 mole 3600*second^-1; lb_EX_urea_e = 0 10^-3 mole 3600*second^-1; ub_EX_urea_e = 0.1152 10^-3 mole 3600*second^-1; lb_EX_hco3_e = -0.0825 10^-3 mole 3600*second^-1; ub_EX_hco3_e = 5.87112 10^-3 mole 3600*second^-1; lb_EX_fum_e = -0.25 10^-3 mole 3600*second^-1; ub_EX_fum_e = 0.5 10^-3 mole 3600*second^-1; lb_EX_pydxn_e = -0.000128 10^-3 mole 3600*second^-1; ub_EX_pydxn_e = 0.000255 10^-3 mole 3600*second^-1; lb_EX_M_4pyrdx_e = 0 10^-3 mole 3600*second^-1; ub_EX_M_4pyrdx_e = 0.000383 10^-3 mole 3600*second^-1; lb_EX_normete__L_e = 0 10^-3 mole 3600*second^-1
ub_EX_normete__L_e = 0.0288 10^-3 mole 3600*second^-1; lb_EX_bilglcur_e = 0 10^-3 mole 3600*second^-1; ub_EX_bilglcur_e = 0.0025 10^-3 mole 3600*second^-1; lb_EX_glyc_e = -0.012 10^-3 mole 3600*second^-1; ub_EX_glyc_e = 0 10^-3 mole 3600*second^-1; lb_EX_h2o_e = -6.4568 10^-3 mole 3600*second^-1; ub_EX_h2o_e = 10 10^-3 mole 3600*second^-1; lb_EX_h_e = -0.90045 10^-3 mole 3600*second^-1; ub_EX_h_e = 10 10^-3 mole 3600*second^-1; lb_EX_lac__L_e = 0 10^-3 mole 3600*second^-1; ub_EX_lac__L_e = 3.67559 10^-3 mole 3600*second^-1; lb_EX_sprm_e = 0 10^-3 mole 3600*second^-1
ub_EX_sprm_e = 0.0400001 10^-3 mole 3600*second^-1; lb_EX_M_3moxtyr_e = 0 10^-3 mole 3600*second^-1; ub_EX_M_3moxtyr_e = 0.0324 10^-3 mole 3600*second^-1; lb_EX_nrpphr_e = -0.0288 10^-3 mole 3600*second^-1; ub_EX_nrpphr_e = 0 10^-3 mole 3600*second^-1; lb_EX_acnam_e = -3.74e-05 10^-3 mole 3600*second^-1; ub_EX_acnam_e = 0 10^-3 mole 3600*second^-1; lb_EX_thmmp_e = 0 10^-3 mole 3600*second^-1; ub_EX_thmmp_e = 6e-05 10^-3 mole 3600*second^-1; lb_EX_co2_e = -5.87112 10^-3 mole 3600*second^-1; ub_EX_co2_e = 5.33854 10^-3 mole 3600*second^-1; lb_EX_lac__D_e = 0 10^-3 mole 3600*second^-1
ub_EX_lac__D_e = 1.46778 10^-3 mole 3600*second^-1; lb_EX_mal__L_e = -0.5 10^-3 mole 3600*second^-1; ub_EX_mal__L_e = 0.25 10^-3 mole 3600*second^-1; lb_EX_ocdcea_e = -0.006 10^-3 mole 3600*second^-1; ub_EX_ocdcea_e = 0 10^-3 mole 3600*second^-1; lb_EX_k_e = -10 10^-3 mole 3600*second^-1; ub_EX_k_e = 10 10^-3 mole 3600*second^-1; lb_EX_na1_e = -10 10^-3 mole 3600*second^-1; ub_EX_na1_e = 10 10^-3 mole 3600*second^-1; lb_EX_dhdascb_e = -0.1111 10^-3 mole 3600*second^-1; ub_EX_dhdascb_e = 0 10^-3 mole 3600*second^-1; lb_EX_cl_e = -10 10^-3 mole 3600*second^-1
ub_EX_cl_e = 10 10^-3 mole 3600*second^-1; lb_EX_arg__L_e = -0.1152 10^-3 mole 3600*second^-1; ub_EX_arg__L_e = 0 10^-3 mole 3600*second^-1; lb_EX_nh4_e = -0.001 10^-3 mole 3600*second^-1; ub_EX_nh4_e = 0.0341474 10^-3 mole 3600*second^-1; lb_EX_adrnl_e = -0.0378 10^-3 mole 3600*second^-1; ub_EX_adrnl_e = 0 10^-3 mole 3600*second^-1; lb_EX_ala__L_e = 0 10^-3 mole 3600*second^-1; ub_EX_ala__L_e = 0.08 10^-3 mole 3600*second^-1; lb_EX_ptrc_e = 0 10^-3 mole 3600*second^-1; ub_EX_ptrc_e = 0.1152 10^-3 mole 3600*second^-1; lb_EX_gal_e = -0.3169 10^-3 mole 3600*second^-1
ub_EX_gal_e = 0 10^-3 mole 3600*second^-1; lb_EX_ascb__L_e = 0 10^-3 mole 3600*second^-1; ub_EX_ascb__L_e = 0.1111 10^-3 mole 3600*second^-1; lb_EX_h2o2_e = -10 10^-3 mole 3600*second^-1; ub_EX_h2o2_e = 0.000611 10^-3 mole 3600*second^-1; lb_EX_mepi_e = 0 10^-3 mole 3600*second^-1; ub_EX_mepi_e = 0.0378 10^-3 mole 3600*second^-1; lb_EX_acald_e = -10 10^-3 mole 3600*second^-1; ub_EX_acald_e = 10 10^-3 mole 3600*second^-1; lb_EX_leuktrB4_e = 0 10^-3 mole 3600*second^-1; ub_EX_leuktrB4_e = 2.4e-06 10^-3 mole 3600*second^-1; lb_EX_adn_e = -0.01 10^-3 mole 3600*second^-1
ub_EX_adn_e = 0.014 10^-3 mole 3600*second^-1; lb_EX_pi_e = -1.3047 10^-3 mole 3600*second^-1; ub_EX_pi_e = 0 10^-3 mole 3600*second^-1; lb_EX_orot_e = -0.01 10^-3 mole 3600*second^-1; ub_EX_orot_e = 0 10^-3 mole 3600*second^-1; lb_EX_M_5aop_e = -0.02 10^-3 mole 3600*second^-1; ub_EX_M_5aop_e = 0 10^-3 mole 3600*second^-1; lb_EX_phe__L_e = -10 10^-3 mole 3600*second^-1; ub_EX_phe__L_e = 10 10^-3 mole 3600*second^-1; lb_EX_etha_e = -0.012 10^-3 mole 3600*second^-1; ub_EX_etha_e = 0 10^-3 mole 3600*second^-1; lb_EX_co_e = 0 10^-3 mole 3600*second^-1
ub_EX_co_e = 0.0025 10^-3 mole 3600*second^-1; lb_EX_dopa_e = -0.0324 10^-3 mole 3600*second^-1; ub_EX_dopa_e = 0 10^-3 mole 3600*second^-1; lb_EX_man_e = -0.01 10^-3 mole 3600*second^-1; ub_EX_man_e = 0 10^-3 mole 3600*second^-1; lb_EX_gam_e = -1e-05 10^-3 mole 3600*second^-1; ub_EX_gam_e = 0 10^-3 mole 3600*second^-1; lb_EX_pydx_e = -0.000155 10^-3 mole 3600*second^-1; ub_EX_pydx_e = 0.000228 10^-3 mole 3600*second^-1; lb_EX_ac_e = 0 10^-3 mole 3600*second^-1; ub_EX_ac_e = 3.74e-05 10^-3 mole 3600*second^-1; lb_EX_hxan_e = 0 10^-3 mole 3600*second^-1
ub_EX_hxan_e = 0.024 10^-3 mole 3600*second^-1; lb_EX_glc__D_e = -1.12 10^-3 mole 3600*second^-1; ub_EX_glc__D_e = 0 10^-3 mole 3600*second^-1; lb_EX_uri_e = 0 10^-3 mole 3600*second^-1; ub_EX_uri_e = 0.01 10^-3 mole 3600*second^-1; lb_EX_ade_e = -0.014 10^-3 mole 3600*second^-1; ub_EX_ade_e = 0.01 10^-3 mole 3600*second^-1; lb_EX_camp_e = 0 10^-3 mole 3600*second^-1; ub_EX_camp_e = 0.024 10^-3 mole 3600*second^-1; lb_EX_hcys__L_e = 0 10^-3 mole 3600*second^-1; ub_EX_hcys__L_e = 0.01 10^-3 mole 3600*second^-1; lb_EX_o2_e = -0.094361 10^-3 mole 3600*second^-1
ub_EX_o2_e = 5.00008 10^-3 mole 3600*second^-1; lb_EX_hdca_e = -0.012 10^-3 mole 3600*second^-1; ub_EX_hdca_e = 0 10^-3 mole 3600*second^-1; lb_EX_pydam_e = -0.0001 10^-3 mole 3600*second^-1; ub_EX_pydam_e = 0 10^-3 mole 3600*second^-1; lb_EX_M_35cgmp_e = 0 10^-3 mole 3600*second^-1; ub_EX_M_35cgmp_e = 0.024 10^-3 mole 3600*second^-1; lb_EX_met__L_e = -0.01 10^-3 mole 3600*second^-1; ub_EX_met__L_e = 0 10^-3 mole 3600*second^-1; lb_EX_gly_e = -0.08 10^-3 mole 3600*second^-1; ub_EX_gly_e = 0 10^-3 mole 3600*second^-1; lb_EX_cys__L_e = -0.08 10^-3 mole 3600*second^-1
ub_EX_cys__L_e = 0 10^-3 mole 3600*second^-1; lb_EX_chol_e = -0.012 10^-3 mole 3600*second^-1; ub_EX_chol_e = 0 10^-3 mole 3600*second^-1; lb_EX_ca2_e = -10 10^-3 mole 3600*second^-1; ub_EX_ca2_e = 10 10^-3 mole 3600*second^-1; lb_EX_gluala_e = -0.08 10^-3 mole 3600*second^-1; ub_EX_gluala_e = 0 10^-3 mole 3600*second^-1; lb_EX_ribflv_e = -10 10^-3 mole 3600*second^-1; ub_EX_ribflv_e = 10 10^-3 mole 3600*second^-1; lb_EX_fru_e = -0.0075 10^-3 mole 3600*second^-1; ub_EX_fru_e = 1.12 10^-3 mole 3600*second^-1; lb_EX_spmd_e = 0 10^-3 mole 3600*second^-1
ub_EX_spmd_e = 0.08 10^-3 mole 3600*second^-1; lb_EX_fe2_e = -10 10^-3 mole 3600*second^-1; ub_EX_fe2_e = 10 10^-3 mole 3600*second^-1; lb_EX_leuktrA4_e = -2.4e-06 10^-3 mole 3600*second^-1; ub_EX_leuktrA4_e = 0 10^-3 mole 3600*second^-1; lb_EX_pyr_e = 0 10^-3 mole 3600*second^-1; ub_EX_pyr_e = 3.6756 10^-3 mole 3600*second^-1; lb_EX_gthox_e = 0 10^-3 mole 3600*second^-1; ub_EX_gthox_e = 0.04 10^-3 mole 3600*second^-1